Reaction: 36 hexadecanoate (MNXM108) + 7 (9Z)-hexadecenoate (MNXM1107900) + 50 (9Z)-octadecenoate (MNXM1364393) + 5 (9E)-tetradecenoic acid (MNXM1364443) + 2 tetradecanoate (MNXM314) + 2 Acyl-glycerophosphoethanolamine (E.coli) (MNXM4432) = 2 Phosphatidylethanolamine (ecoli) (MNXM91271) + 100 H2O (WATER)
Not balanced or not checked.
Compounds:
- hexadecanoate (MNXM108; chebi:7896), C16H31O2, charge -1, SMILES CCCCCCCCCCCCCCCC(=O)[O-]
- (9Z)-hexadecenoate (MNXM1107900; chebi:32372), C16H29O2, charge -1, SMILES CCCCCC/C=C\CCCCCCCC(=O)[O-]
- (9Z)-octadecenoate (MNXM1364393; chebi:30823), C18H33O2, charge -1, SMILES CCCCCCCC/C=C\CCCCCCCC(=O)[O-]
- (9E)-tetradecenoic acid (MNXM1364443; chebi:131381), C14H26O2, charge 0, SMILES CCCC/C=C/CCCCCCCC(=O)O
- tetradecanoate (MNXM314; chebi:30807), C14H27O2, charge -1, SMILES CCCCCCCCCCCCCC(=O)[O-]
- Acyl-glycerophosphoethanolamine (E.coli) (MNXM4432; biggM:agpe_EC)
- Phosphatidylethanolamine (ecoli) (MNXM91271; biggM:pe_EC)
- H2O (WATER; mnx:WATER), H2O, charge 0, SMILES [H]O[H]

The same reaction in each source database:
- BiGG: H+ + 0.36 Hexadecanoate (n-C16:0) + 0.07 Hexadecenoate (n-C16:1) + 0.5 Octadecenoate (n-C18:1) + 0.02 Tetradecanoate (n-C14:0) + 0.05 Tetradecenoate (n-C14:1) + 0.02 Acyl-glycerophosphoethanolamine  (E.coli) = H2O H2O + 0.02 Phosphatidylethanolamine (ecoli)

Names: Phosphlipase A (phosphatidylethanolamine)

Source identifiers: BiGG PLIPA2
MetaNetX MNXR143295
